Compound: Methyldiazonium ion
KEGG compound C20302
Also called: Methanediazonium

[Properties]
Formula: CH3N2
Exact mass: 43.0296
Mol weight: 43.05

[Pathways]
Chemical carcinogenesis - DNA adducts (map05204)

[Networks]
DNA adduct formation (cancer) (nt06250)

[Cross-references]
CAS: 20404-06-2
PubChem: 163312040
